Crosstalk between EGFR and nuclear factorKB (NFKB) signaling pathway
Synergistic Anticancer Effect of Tocotrienol Combined with Chemotherapeutic Agents or Dietary Components: A Review. Takahiro Eitsuka, et al. Int J Mol Sci. 2016 Oct;17(10):1605. PMC5085638, F4

Crosstalk between EGFR and nuclear factor-κB (NF-κB) signaling pathway. PGE2, prostaglandin E2; IκB, inhibitors of κB; IKK, IκB kinase; COX-2, cyclooxygenase-2; mTOR, mammalian target of rapamycin; Ub, ubiquitylation; PLA2, phosphorlipase A2; P, phosphorylation. Arrows and perpendicular lines indicate activation/induction and inhibition/suppression, respectively.
